Enzyme: Transferred to 3.6.5.3
EC 3.6.1.48
Class: Hydrolases > Acting on acid anhydrides > In phosphorus-containing anhydrides

[Comment]
* Transferred entry: protein-synthesizing GTPase. Now EC 3.6.5.3, protein-synthesizing GTPase

[History]
* EC 3.6.1.48 created 2000, deleted 200
